EC 7.2.2.8: P-type Cu(+) transporter

Reaction catalysed:
- Cu(+)(in) + ATP + H2O = Cu(+)(out) + ADP + phosphate + H(+)
Other names: Cu(+)-exporting ATPase
Comments:
- A P-type ATPase that undergoes covalent phosphorylation during the transport cycle.
- This enzyme transports Cu(+) or Ag(+), and cannot transport the divalent ions, contrary to EC 7.2.2.9, which mainly transports the divalent copper ion.
- Formerly EC 3.6.3.54 and EC 3.6.3.n1.
Class: Translocases (EC 7.-.-.-) > Catalysing the translocation of inorganic cations (EC 7.2.-.-) > Linked to the hydrolysis of a nucleoside triphosphate (EC 7.2.2.-)
Rhea reactions: Cu(+)(in) + ATP + H2O = Cu(+)(out) + ADP + phosphate + H(+) (RHEA:25792)
Cofactors recorded on its proteins: Mg(2+) (1)

Swiss-Prot proteins (62 in 45 organisms):
- Arabidopsis thaliana (Mouse-ear cress): HMA5 (Q9SH30), PAA1 (Q9SZC9), RAN1 (Q9S7J8)
- Archaeoglobus fulgidus (strain ATCC 49558 / DSM 4304 / JCM 9628 / NBRC 100126 / VC-16): copA (O29777)
- Aspergillus fumigatus (strain ATCC MYA-4609 / CBS 101355 / FGSC A1100 / Af293) (Neosartorya fumigata): crpA (Q4WYE4), ctpA (Q4WQF3)
- Bacillus subtilis (strain 168): copA (O32220)
- Cricetulus griseus (Chinese hamster) (Cricetulus barabensis griseus): ATP7A (P49015)
- Enterococcus hirae (strain ATCC 9790 / DSM 20160 / JCM 8729 / LMG 6399 / NBRC 3181 / NCIMB 6459 / NCDO 1258 / NCTC 12367 / WDCM 00089 / R): copA (P32113), copB (P05425)
- Escherichia coli (strain K12): copA (Q59385)
- Escherichia coli O157:H7: copA (Q8XD24)
- Helicobacter felis (strain ATCC 49179 / CCUG 28539 / NCTC 12436 / CS1): copA (O32619)
- Homo sapiens (Human): ATP7A (Q04656), ATP7B (P35670)
- Legionella pneumophila subsp. pneumophila (strain Philadelphia 1 / ATCC 33152 / DSM 7513): copA (Q5ZWR1)
- Mus musculus (Mouse): Atp7a (Q64430), Atp7b (Q64446)
- Mycobacterium leprae (strain TN): ctpA (P46839)
- Mycobacterium tuberculosis (strain ATCC 25618 / H37Rv): ctpA (P9WPU1), ctpV (P9WPS3)
- Mycobacterium tuberculosis (strain CDC 1551 / Oshkosh): ctpA (P9WPU0), ctpV (P9WPS2)
- Oryza sativa subsp. japonica (Rice): HMA4 (Q6H7M3), HMA5 (A3AWA4)
- Ovis aries (Sheep): ATP7B (Q9XT50)
- Rattus norvegicus (Rat): Atp7a (P70705), Atp7b (Q64535)
- Saccharomyces cerevisiae (strain ATCC 204508 / S288c) (Baker's yeast): CCC2 (P38995)
- Salmonella typhi: copA (Q8Z8S4)
- Salmonella typhimurium (strain LT2 / SGSC1412 / ATCC 700720): copA (Q8ZR95)
- Schizosaccharomyces pombe (strain 972 / ATCC 24843) (Fission yeast): ccc2 (O59666)
- Staphylococcus aureus: copB (Q69HU0)
- Staphylococcus aureus (strain COL): copA (Q5HCZ3)
- Staphylococcus aureus (strain JH1): copA (A6U4T8)
- Staphylococcus aureus (strain JH9): copA (A5IVY3)
- Staphylococcus aureus (strain MRSA252): copA (Q6GDP1), copB (Q6GIX4)
- Staphylococcus aureus (strain MSSA476): copA (Q6G6B7)
- Staphylococcus aureus (strain MW2): copA (Q8NUQ9)
- Staphylococcus aureus (strain Mu3 / ATCC 700698): copA (A7X6S1)
- Staphylococcus aureus (strain Mu50 / ATCC 700699): copA (Q99R80)
- Staphylococcus aureus (strain N315): copA (Q7A3E6)
- Staphylococcus aureus (strain NCTC 8325 / PS 47): copA (Q2FV64)
- Staphylococcus aureus (strain Newman): copA (A6QK47)
- Staphylococcus aureus (strain USA300 / TCH1516): copA (A8Z3F8), copB (A8YZ02)
- Staphylococcus aureus (strain USA300): copA (Q2FDV0), copB (Q2FKI2)
- Staphylococcus aureus (strain bovine RF122 / ET3-1): copA (Q2YWA3)
- Staphylococcus epidermidis (strain ATCC 12228 / FDA PCI 1200): copA (Q8CN02), copB (Q8CQF7)
- Staphylococcus epidermidis (strain ATCC 35984 / DSM 28319 / BCRC 17069 / CCUG 31568 / BM 3577 / RP62A): copA (Q5HL56), copB (Q5HKB0)
- Staphylococcus haemolyticus (strain JCSC1435): copA (Q4L970), copB (Q4LAB1)
- Staphylococcus saprophyticus subsp. saprophyticus (strain ATCC 15305 / DSM 20229 / NCIMB 8711 / NCTC 7292 / S-41): copA (Q4A0G1)
- Synechococcus elongatus (strain ATCC 33912 / PCC 7942 / FACHB-805) (Anacystis nidulans R2): pacS (P37279), synA (P37385)
- Synechocystis sp. (strain ATCC 27184 / PCC 6803 / Kazusa): pacS (P73241)
- Vibrio cholerae serotype O1 (strain ATCC 39315 / El Tor Inaba N16961): copA (Q9KPZ7)
- Yersinia pestis: copA (Q8ZCA7)
